Protein complexes predicted from mass spectrometry experiments, hu.MAP 3.0, confidence level 1 of 6 (1 is the highest)
Organism: Homo sapiens
Each line gives the genes, then the name.

PAK3, EEF1AKMT2, MSRB2 -> Complex 01920.1
GATA1, TRIP6, EFL1 -> Complex 01921.1
TTLL4, AHSP -> Complex 01922.1
RPS4Y1, SLURP1, SEMA3B, CTU1, LRP11, SDSL -> Complex 01923.1
EIF4E1B, EIF4G3, EIF4E, EIF4EBP1, EIF4EBP2 -> Complex 01924.1
SNAPC5, SNAPC2, SNAPC1, SNAPC4, SNAPC3 -> Complex 01925.1
SDS, NTF4, FADD -> Complex 01926.1
TRMT13, OSER1 -> Complex 01927.1
PRRC2A, G3BP1, CAPRIN1, GIGYF2 -> Complex 01928.1
ISLR, STK11IP, CDC6, USP3 -> Complex 01929.1
LTK, ALKAL2 -> Complex 01930.1
HTRA4, OTUD4, TTC28 -> Complex 01931.1
P2RX5, ARV1 -> Complex 01932.1
MARCHF6, GLRA2 -> Complex 01933.1
LRP10, CALHM5 -> Complex 01934.1
RALGAPA2, GFOD2, RALGAPA1, RALGAPB, GFOD1, NKIRAS2 -> Complex 01935.1
STK25, TAOK1, PROSER2, PGCKA1, PDCD10, STK26, CAB39, STK24 -> Complex 01936.1
CST3, CTSL, CTSB -> Complex 01937.1
PMCH, RARRES2 -> Complex 01938.1
GGNBP2, ZNF331 -> Complex 01939.1
C15orf61, VIPR2, VEZT -> Complex 01940.1
LARGE1, GAA, MANEAL -> Complex 01941.1
CCDC185, ZNF490 -> Complex 01942.1
CD200, CLCN5 -> Complex 01943.1
LLPH, DDX52 -> Complex 01944.1
DDAH1, STING1 -> Complex 01945.1
C1orf210, ZDHHC7 -> Complex 01946.1
SERPIND1, FGF4, SDC1, FARP1 -> Complex 01947.1
GNPNAT1, MSRB2 -> Complex 01948.1
ZNF76, GRHL2, GRHL1 -> Complex 01949.1
ATG2B, LHX6, WDR45 -> Complex 01950.1
CCT5, CCT3, DCAF12, FBXW8, DCAF5, CCT7, DCAF13, DTL -> Complex 01951.1
ENPP1, ST8SIA6, PTCH1, GUCD1, PLXND1 -> Complex 01952.1
FOXM1, PDF -> Complex 01953.1
LRRC55, SLC38A12, C1orf159 -> Complex 01954.1
MARCHF9, RC3H2, PFDN4 -> Complex 01955.1
LALBA, CSN3, PIPOX -> Complex 01956.1
AMMECR1L, MACF1 -> Complex 01957.1
PPP6C, ANKRD28, PPP6R2, PPP6R3, MRNIP, ANKRD44, ANKRD52, PPP6R1 -> Complex 01958.1
SLC35E2B, ICAM2 -> Complex 01959.1
